Curated chemical-gene interactions, Comparative Toxicogenomics Database
Organism: Mus musculus

The compound results in increased expression of mRNA:
- Ar, Creb1, Fshr, Hsf2, Inhbb, Shbg (PMID 26686910)
- Col1a1, Runx2 (PMID 15962303)
- Casp3 (PMID 18636177)

Interactions in context:
- [the compound co-treated with Zinc Sulfate] results in decreased expression of ACP5 mRNA (PMID 18636177)
- [CSF1 protein co-treated with TNFSF11 protein co-treated with the compound co-treated with Zinc Sulfate] results in decreased expression of ACP5 mRNA (PMID 18636177)
- the compound inhibits the reaction [Lipopolysaccharides results in decreased expression of AR mRNA] (PMID 26686910)
- BCO2 protein results in increased metabolism of the compound (PMID 21106934)
- [BCO2 protein results in increased metabolism of the compound] which results in increased chemical synthesis of apocarotenal (PMID 21106934)
- the compound promotes the reaction [Zinc Sulfate results in increased expression of CASP3 mRNA] (PMID 18636177)
- [CSF1 protein co-treated with TNFSF11 protein co-treated with the compound] promotes the reaction [Zinc Sulfate results in increased expression of CASP3 mRNA] (PMID 18636177)
- [CSF1 protein co-treated with TNFSF11 protein co-treated with Zinc Sulfate] promotes the reaction [the compound results in increased expression of CASP3 mRNA] (PMID 18636177)
- Cycloheximide inhibits the reaction [the compound promotes the reaction [Zinc Sulfate results in increased expression of CASP3 mRNA]] (PMID 18636177)
- Cycloheximide inhibits the reaction [[CSF1 protein co-treated with TNFSF11 protein co-treated with the compound] promotes the reaction [Zinc Sulfate results in increased expression of CASP3 mRNA]] (PMID 18636177)
- Cycloheximide inhibits the reaction [[CSF1 protein co-treated with TNFSF11 protein co-treated with Zinc Sulfate] promotes the reaction [the compound results in increased expression of CASP3 mRNA]] (PMID 18636177)
- Cycloheximide inhibits the reaction [Zinc Sulfate promotes the reaction [the compound results in increased expression of CASP3 mRNA]] (PMID 18636177)
- Dichlororibofuranosylbenzimidazole inhibits the reaction [the compound promotes the reaction [Zinc Sulfate results in increased expression of CASP3 mRNA]] (PMID 18636177)
- Dichlororibofuranosylbenzimidazole inhibits the reaction [[CSF1 protein co-treated with TNFSF11 protein co-treated with the compound] promotes the reaction [Zinc Sulfate results in increased expression of CASP3 mRNA]] (PMID 18636177)
- Dichlororibofuranosylbenzimidazole inhibits the reaction [[CSF1 protein co-treated with TNFSF11 protein co-treated with Zinc Sulfate] promotes the reaction [the compound results in increased expression of CASP3 mRNA]] (PMID 18636177)
- Dichlororibofuranosylbenzimidazole inhibits the reaction [Zinc Sulfate promotes the reaction [the compound results in increased expression of CASP3 mRNA]] (PMID 18636177)
- Zinc Sulfate promotes the reaction [the compound results in increased expression of CASP3 mRNA] (PMID 18636177)
- [the compound co-treated with Vitamin A] results in increased expression of COL1A1 mRNA (PMID 15962303)
- Cycloheximide inhibits the reaction [the compound results in increased expression of COL1A1 mRNA] (PMID 15962303)
- Dichlororibofuranosylbenzimidazole inhibits the reaction [the compound results in increased expression of COL1A1 mRNA] (PMID 15962303)
- the compound inhibits the reaction [Lipopolysaccharides results in decreased expression of CREB1 mRNA] (PMID 26686910)
- the compound promotes the reaction [[Zinc Sulfate co-treated with CSF1 protein co-treated with TNFSF11 protein] results in decreased expression of CTSK mRNA] (PMID 18636177)
- the compound promotes the reaction [[Zinc Sulfate co-treated with CSF1 protein co-treated with TNFSF11 protein] results in decreased expression of NFATC1 mRNA] (PMID 18636177)
- the compound promotes the reaction [Zinc Sulfate results in decreased expression of CTSK mRNA] (PMID 18636177)
- the compound inhibits the reaction [Lipopolysaccharides results in decreased expression of FSHR mRNA] (PMID 26686910)
- the compound inhibits the reaction [Lipopolysaccharides results in decreased expression of HSF2 mRNA] (PMID 26686910)
- the compound inhibits the reaction [Lipopolysaccharides results in increased expression of IL10 mRNA] (PMID 26686910)
- the compound inhibits the reaction [Lipopolysaccharides results in increased expression of IL1B mRNA] (PMID 26686910)
- the compound inhibits the reaction [Lipopolysaccharides results in increased expression of IL6 mRNA] (PMID 26686910)
- the compound inhibits the reaction [Lipopolysaccharides results in decreased expression of INHBB mRNA] (PMID 26686910)
- the compound inhibits the reaction [Lipopolysaccharides results in increased phosphorylation of MAPK1 protein] (PMID 26686910)
- the compound inhibits the reaction [Lipopolysaccharides results in increased phosphorylation of MAPK3 protein] (PMID 26686910)
- [the compound co-treated with Zinc Sulfate] results in decreased expression of NFATC1 mRNA (PMID 18636177)
- the compound inhibits the reaction [Lipopolysaccharides results in increased phosphorylation of RELA protein] (PMID 26686910)
- [the compound co-treated with Vitamin A] results in increased expression of RUNX2 mRNA (PMID 15962303)
- Cycloheximide inhibits the reaction [the compound results in increased expression of RUNX2 mRNA] (PMID 15962303)
- Dichlororibofuranosylbenzimidazole inhibits the reaction [the compound results in increased expression of RUNX2 mRNA] (PMID 15962303)
- the compound inhibits the reaction [Lipopolysaccharides results in decreased expression of SHBG mRNA] (PMID 26686910)
- the compound inhibits the reaction [Lipopolysaccharides results in increased expression of TNF mRNA] (PMID 26686910)

Effects on cell and tissue processes:
- the compound inhibits the reaction [Lipopolysaccharides results in increased positive regulation of apoptotic process], in Sertoli Cells, Cells, Cultured (PMID 26686910)
- the compound inhibits the reaction [Lipopolysaccharides results in increased positive regulation of p38MAPK cascade], in Sertoli Cells, Cells, Cultured (PMID 26686910)

Compound: Cryptoxanthins (MeSH D065366)
